Parageobacillus thermoglucosidasius NCIMB 11955 genome-scale model (BioModels BIOMD0000001084): 00910 - Nitrogen metabolism
Organism: Parageobacillus thermoglucosidasius
6 reactions and 12 genes.

1. Ammonia:ferredoxin oxidoreductase, EC 1.7.7.1
   6 Reduced + 8 H+ + Nitrite => 2 H2O + Ammonium + 6 Oxidized  (cytosol)
   Genes: RTMO00597

2. carbamoyl-phosphate synthase (ammonia), EC 6.3.4.16
   Ammonium + CO2 + ATP => Carbamoyl phosphate + H+ + ADP  (cytosol)
   Genes: RTMO04125 or RTMO04126 or RTMO03813 or RTMO03815

3. HCO3 equilibration reaction, EC 4.2.1.1
   H2O + CO2 <=> HCO3- + H+  (cytosol)
   Genes: RTMO06048

4. L-Glutamate:NADP+ oxidoreductase (transaminating), EC 1.4.1.13
   2-Oxoglutarate + NADPH + L-Glutamine + H+ => 2 L-Glutamate + NADP+  (cytosol)
   Genes: RTMO00694 or RTMO01425 or RTMO01424

5. L-glutamate:NAD+ oxidoreductase (deaminating), EC 1.4.1.2, 1.4.1.3
   H2O + L-Glutamate + NAD+ => Ammonium + 2-Oxoglutarate + NADH + H+  (cytosol)
   Genes: RTMO00422 or RTMO02528

6. L-Glutamate:ammonia ligase (ADP-forming), EC 6.3.1.2
   Ammonium + ATP + L-Glutamate => L-Glutamine + H+ + ADP + Orthophosphate  (cytosol)
   Genes: RTMO04469

Genes: RTMO00694, RTMO01425, RTMO01424, RTMO00422, RTMO02528, RTMO04469, RTMO00597, RTMO04125, RTMO04126, RTMO03813, RTMO03815, RTMO06048